MNXR121853: RXN-6464.c

Reaction: S-adenosyl-L-homocysteine (MNXM1102167) + beta-alanine betaine (MNXM16267) + H(+) (MNXM1) = N,N-dimethyl-beta-alanine (MNXM12331) + S-adenosyl-L-methionine (MNXM1363767)
Mass and charge balanced.
Compounds:
- S-adenosyl-L-homocysteine (MNXM1102167; chebi:57856), C14H20N6O5S, charge 0, SMILES NC1=NC=NC2=C1N=CN2[C@@H]1O[C@H](CSCC[C@H]([NH3+])C(=O)[O-])[C@@H](O)[C@H]1O
- beta-alanine betaine (MNXM16267; chebi:28825), C6H13NO2, charge 0, SMILES C[N+](C)(C)CCC(=O)[O-]
- H(+) (MNXM1; mnx:PROTON), H, charge 1, SMILES [H+]
- N,N-dimethyl-beta-alanine (MNXM12331; chebi:138668), C5H11NO2, charge 0, SMILES CN(C)CCC(=O)O
- S-adenosyl-L-methionine (MNXM1363767; chebi:59789), C15H23N6O5S, charge 1, SMILES C[S+](CC[C@H]([NH3+])C(=O)[O-])C[C@H]1O[C@@H](N2C=NC3=C2N=CN=C3N)[C@H](O)[C@@H]1O
EC numbers: 2.1.1; 2.1.1.-

The same reaction in each source database:
- MetaCyc RXN-6464: S-adenosyl-L-methionine + N,N-dimethyl-beta-alanine => H+ + beta-alanine betaine + S-adenosyl-L-homocysteine
- ModelSEED rxn24164 (RXN-6464.c): S-Adenosyl-L-methionine + N,N-dimethyl-beta-alanine = S-Adenosyl-homocysteine + H+ + Trimethylalanine
